In the absence of Hh signal, Patched1 (Ptch1) inhibits the Hh pathway through the modulation of the Smoothened (Smo)
Hedgehog Signaling and Embryonic Craniofacial Disorders. John Abramyan. J Dev Biol. 2019 Jun;7(2):9. PMC6631594, F2

In the absence of Hh signal, Patched1 (Ptch1) inhibits the Hh pathway through the modulation of the Smoothened (Smo). Since Smo is inactivated, the Glioma-associated oncogene- Suppressor of Fused (Gli-Sufu) complex is retained in the cytosol, where it is exposed to phosphorylation by protein kinase A (PKA), thereby inhibiting signal transduction by Gli. When Hh signal is present (here represented by Shh), its binding to Ptch1 relives pathway inhibition, induces its translocation away from the cilium, allowing activated Smo and Gli-Sufu complex transport to the tip of the cilium, where Gli becomes dissociated from Sufu. Subsequent retrograde transport of Gli then brings it to the nucleus, where it regulates expression of target genes. Image adapted from Reference [,].

Automatic matches of the figure's words to Homo sapiens gene names (unchecked): SHH, SUFU, SMO
